Igdcc3 (MGI:MGI:1202390)
GO-CAM causal activity model. Organism: Mus musculus.

Annotated activities:
- Igdcc3 has no recorded molecular function [no data found: GO_REF:0000015]
- Igdcc3 acts causally upstream of or within neuromuscular process controlling balance [mutant phenotype: PMID 11486040]
Other statements:
- Igdcc3 has no recorded location [no data found: GO_REF:0000015]